Pectin degradation in Shigella boydii serotype 4 (strain Sb227)

Class: Glycan metabolism

Sub-pathway: 2-dehydro-3-deoxy-D-gluconate from pectin
Step 4 of 5: 4-deoxy-L-threo-5-hexosulose-uronate ketol-isomerase, gene kduI (SBO_2735), UniProt Q31XE5, EC 5.3.1.17
  5-dehydro-4-deoxy-D-glucuronate = 3-deoxy-D-glycero-2,5-hexodiulosonate [RHEA:23896]
  Cofactors: Zn(2+)
  Function: Catalyzes the isomerization of 5-dehydro-4-deoxy-D-glucuronate to 3-deoxy-D-glycero-2,5-hexodiulosonate.
  Evidence for the pathway: by sequence model
